Pathway figure: SOCS3-mediated regulation of inflammatory cytokines in PTEN and p53 inactivated triple negative breast cancer model
Paper: SOCS3-mediated regulation of inflammatory cytokines in PTEN and p53 inactivated triple negative breast cancer model. Gwangil Kim, et al. Oncogene. 2015 Feb 5;34(6):671-680. PMC4285772, F7
Text mining of the figure suggests these Homo sapiens genes: STAT3, SOCS3, RELA, PTEN

Caption: A model of IL6 signaling controlled by SOCS3 in normal cells, inflammation and tumor development is illustrated.
